(7Z)-hexadec-7-enoyl-CoA (cpd35781) in ModelSEED biochemistry

formula C37H60N7O17P3S, charge -4, mass 999.899; SMILES CCCCCCCC/C=C\CCCCCC(=O)SCCNC(=O)CCNC(=O)[C@H](O)C(C)(C)COP(=O)([O-])OP(=O)([O-])OC[C@H]1O[C@@H](n2cnc3c(N)ncnc32)[C@H](O)[C@@H]1OP(=O)([O-])[O-]; InChIKey MJWMOLDKMBISOB-YDGGZUKGSA-J

Synonyms: (7Z)-hexadecenoyl-CoA; (7Z)-hexadecenoyl-coenzyme A(4-); 16:1 cis-7; 16:1(n-9); cis-hexadec-7-enoyl-CoA; cis-hexadec-7-enoyl-CoA(4-); cis-hexadec-7-enoyl-coenzyme A(4-)

MetaCyc CPD-19144; ChEBI 87698

Consumed in:
- Acetyl-CoA + (7Z)-hexadec-7-enoyl-CoA <=> CoA + 3-oxo-(9Z)-octadecenoyl-CoA (rxn44184)
- ETF-Oxidized + (7Z)-hexadec-7-enoyl-CoA <=> ETF-Reduced + (2E,7Z)-hexadecenoyl-CoA (rxn46011)
- H+ + (7Z)-hexadec-7-enoyl-CoA + oxidized [electron-transfer flavoprotein] <=> Reduced electron-transferring flavoprotein + (2E,7Z)-hexadecenoyl-CoA (rxn52466)